Reaction: 2-hydroxy-6-oxo-6-phenylhexa-2,4-dienoate + H(+) + NADPH = 2,6-dioxo-6-phenylhexanoate + NADP(+)
Mass and charge balanced.
Compounds:
- 2-hydroxy-6-oxo-6-phenylhexa-2,4-dienoate (MNXM1371073; metacycM:CPD-613), C12H9O4, charge -1, SMILES O=C(/C=C/C=C(\O)C(=O)[O-])C1=CC=CC=C1
- H(+) (MNXM1; mnx:PROTON), H, charge 1, SMILES [H+]
- NADPH (MNXM738702; chebi:57783), C21H26N7O17P3, charge -4, SMILES NC(=O)C1=CN([C@@H]2O[C@H](COP(=O)([O-])OP(=O)([O-])OC[C@H]3O[C@@H](N4C=NC5=C4N=CN=C5N)[C@H](OP(=O)([O-])[O-])[C@@H]3O)[C@@H](O)[C@H]2O)C=CC1
- 2,6-dioxo-6-phenylhexanoate (MNXM4272; chebi:57479), C12H11O4, charge -1, SMILES O=C([O-])C(=O)CCCC(=O)C1=CC=CC=C1
- NADP(+) (MNXM5; chebi:58349), C21H25N7O17P3, charge -3, SMILES NC(=O)C1=CC=C[N+]([C@@H]2O[C@H](COP(=O)([O-])OP(=O)([O-])OC[C@H]3O[C@@H](N4C=NC5=C4N=CN=C5N)[C@H](OP(=O)([O-])[O-])[C@@H]3O)[C@@H](O)[C@H]2O)=C1

The same reaction in each source database:
- MetaCyc: 2,6-dioxo-6-phenylhexanoate + NADP+ = 2-hydroxy-6-oxo-6-phenylhexa-2,4-dienoate + NADPH + H+

Names: 2-hydroxy-6-oxo-6-phenylhexa-2,4-dienoate reductase
EC numbers: 1.3.1.40 (2-hydroxy-6-oxo-6-phenylhexa-2,4-dienoate reductase)
Source identifiers: MetaCyc 1.3.1.40-RXN
MetaNetX MNXR198125
